C4BPA: pathway-derived functional interactions
Reactome functional interaction network. Organism: Homo sapiens.

- C4BPA acts on [activation] NFKB1, NFKBIA, RELA.
- C4BPA is functionally linked, without direction, to [same complex, shared input] C2, C4A, C4B, CD40, CFI, PROS1.
- C4BPA is functionally linked, without direction, to [same complex] C4BPB.